Caption: Metabolic pathway for phospholipid production in E. coli and construct design for the expression of the required enzymes. (A) E. coli phospholipid metabolic pathway and designed PIP2 synthesis pathway. CDP-DAG, cytidine diphosphate diacylglycerol. (B) Map of the construct for the expression of the enzymes required for PIP2 synthesis. RBS, ribosome binding site.
Paper: Escherichia coli as a platform for the study of phosphoinositide biology. Sergio Botero, et al. Sci Adv. 2019 Mar;5(3):eaat4872. PMC6436935, F1
Pathway figure: Escherichia coli as a platform for the study of phosphoinositide biology
